sulfosalicylic acid
Mus musculus, Comparative Toxicogenomics Database, MeSH C003366

Effects on cell and tissue processes:
- [Dextran Sulfate affects salicylic acid metabolic process] which results in decreased abundance of sulfosalicylic acid, in Testis (PMID 35093514)
